Neomycin B (cpd01198) in ModelSEED biochemistry

formula C23H52N6O13, charge 6, mass 620.0; SMILES [NH3+]C[C@@H]1O[C@H](O[C@H]2[C@@H](O)[C@H](O[C@@H]3[C@@H](O)[C@H]([NH3+])C[C@H]([NH3+])[C@H]3O[C@H]3O[C@H](C[NH3+])[C@@H](O)[C@H](O)[C@H]3[NH3+])O[C@@H]2CO)[C@H]([NH3+])[C@@H](O)[C@@H]1O; InChIKey PGBHMTALBVVCIT-VCIWKGPPSA-T

Synonyms: (1R,2R,3S,4R,6S)-4,6-bis(azaniumyl)-2-({3-O-[2,6-bis(azaniumyl)-2,6-dideoxy-beta-L-idopyranosyl]-beta-D-ribofuranosyl}oxy)-3-hydroxycyclohexyl 2,6-bis[(azaniumyl)]-2,6-dideoxy-alpha-D-glucopyranoside; Fradiomycin B; Framycetin; Streptothricin B; fradiomycin B; framycetin

KEGG C01737; MetaCyc CPD-14142; ChEBI 87835

Formed in:
- Neomycin C <=> Neomycin B (rxn15858, EC 5.1.3.-)
- H2O [inside] + ATP [inside] + Neomycin B [inside] => ADP [inside] + Phosphate [inside] + H+ [inside] + Neomycin B [outside] (rxn18796, EC 3.6.3.44)
- S-Adenosyl-L-methionine + H+ + Neomycin C + Donor-H2 <=> L-Methionine + Neomycin B + 5'-Deoxyadenosine + Sulfur-Acceptors (rxn52493)